UNC79: innate immunity interactions
Curated in InnateDB. Organism: Homo sapiens.

- Ipo13 interacts with UNC79 (physical association). two hybrid, PMID 27993670